Protein: Nfatc1 (nuclear factor of activated T cells, cytoplasmic, calcineurin dependent 1)
Species: Mus musculus
Database: PhosphoSitePlus regulatory sites
Protein type: DNA-binding; Transcription factor
UniProt: Q6P7T9

Modified sites with a known effect (6):
- S243 phosphorylation: PRHSPSTsPRASITE | function: activity, inhibited | process: transcription, inhibited | PMID 28920922
- S259 phosphorylation: SWLGARGsRPTSPCN | function: intracellular localization | process: transcription, inhibited | PMID 32997697
- S263 phosphorylation: ARGSRPTsPCNKRKY | function: intracellular localization; activity, inhibited | process: cell differentiation, inhibited | PMID 31730830
- K351 acetylation: HAPSVALkVEPAGED | function: activity, induced; molecular association, regulation | process: transcription, induced | other binding: DNA (induced) | PMID 21498542
- K549 acetylation: NSDIELRkGETDIGR | domain RHD_DNA_bind | function: activity, induced; molecular association, regulation | process: transcription, induced | other binding: DNA (induced) | PMID 21498542
- K613 acetylation: SYPVIGGkKMVLSGH | domain RHD_dimer | function: protein stabilization; phosphorylation | note: hypoacetylation, induced higher phosphorylation, induces hair loss (regulated by Sirt7) | PMID 32696520
